Type: protein
Organism: Homo sapiens

Curated causal relations that act on it:
CHEK1 (Serine/threonine-protein kinase Chk1) down-regulates the activity of [this protein] by phosphorylation.
  Evidence (PMID 29363506; Homo sapiens): Chk1 inhibits the transcriptional repressor function of [this protein] and E2F8 to promote cell cycle progression and prevent apoptosis. Here, we demonstrate that Chk1 phosphorylates both [this protein] and E2F8 in response to DNA damage.

Regulated entity: E2F7
Identifier: Q96AV8
Protein name: Transcription factor E2F7